Protein: TRIM65 (tripartite motif containing 65)
Species: Homo sapiens
Database: PhosphoSitePlus regulatory sites
Protein type: Ubiquitin conjugating system
UniProt: Q6PJ69

Modified sites with a known effect (6):
- S166 phosphorylation: LLELRKQsSQIQNSA | process: carcinogenesis, inhibited; signaling pathway regulation | note: dephosphorylated form (6A mutant) contributes to TRIM65 function in tumor progression | PMID 31332286
- S167 phosphorylation: LELRKQSsQIQNSAC | process: carcinogenesis, inhibited; signaling pathway regulation | note: dephosphorylated form (6A mutant) contributes to TRIM65 function in tumor progression | PMID 31332286
- S172 phosphorylation: QSSQIQNsACILASW | process: carcinogenesis, inhibited; signaling pathway regulation | note: dephosphorylated form (6A mutant) contributes to TRIM65 function in tumor progression | PMID 31332286
- S181 phosphorylation: CILASWVsGKFSSLL | process: carcinogenesis, inhibited; signaling pathway regulation | note: dephosphorylated form (6A mutant) contributes to TRIM65 function in tumor progression | PMID 31332286
- S367 phosphorylation: RGPGGPGsFELWQVQ | process: carcinogenesis, inhibited; signaling pathway regulation | note: dephosphorylated form (6A mutant) contributes to TRIM65 function in tumor progression | PMID 31332286
- T413 phosphorylation: RCRLGPHtDNIGRGP | domain SPRY | process: carcinogenesis, inhibited; signaling pathway regulation | note: dephosphorylated form (6A mutant) contributes to TRIM65 function in tumor progression | PMID 31332286
